EC 3.4.24.80: membrane-type matrix metalloproteinase-1 (BRENDA) (part 11 of 11)
Reaction: endopeptidase activity. Activates progelatinase A by cleavage of the propeptide at Asn37-/-Leu. Other bonds hydrolysed include Gly35-/-Ile in the propeptide of collagenase 3, and Asn341-/-Phe, Asp441-/-Leu and Gln354-/-Thr in the aggrecan interglobular domain

KM (mM):
- 0.00344 (7-methoxycoumarin-4-yl)acetyl-Pro-Leu-Gly-Leu-N-3-(2,4-dinitrophenyl)-L-2,3-diaminopropionyl-Ala-Arg-NH2 pH 7.5, 37°C, mature and mutant enzyme; Homo sapiens [Koo 2002]

References:
[Koo 2002] Koo, H.M.; Kim, J.H.; Hwang, I.K.; Lee, S.J.; Kim, T.H.; Rhee, K.H.; Lee, S.T. Refolding of the catalytic and hinge domains of human MT1-MMP expressed in Escherichia coli and its characterization (2002), Mol. Cell, 13, 118-124.